STAMBPL1 (Homo sapiens): relations recorded in Comparative Toxicogenomics Database
This database curates links between chemicals and genes. Its gene-to-gene pairs are inferred by rule, often only because both genes are linked to the same chemical, so the cited papers may not show a direct effect.

STAMBPL1 has its expression controlled by NOG [PMID 27188386].
STAMBPL1 is affected by (-)-demecolcine [PMID 23649840]; (-)-epigallocatechin 3-gallate [PMID 22079256]; 17beta-estradiol [PMID 20660070, 31614463]; 2,2',5,5'-tetrachlorobiphenyl [PMID 36804509]; 2-methylcholine [PMID 21179406]; 2-palmitoylglycerol [PMID 37199045]; BKM120 [PMID 36139627]; CGP 52608 [PMID 28238834]; Lactic Acid [PMID 30851411]; N(alpha)-methyl-L-tryptophan [PMID 31054353]; S-(1,2-dichlorovinyl)-L-cysteine [PMID 35811015]; Vincristine [PMID 23649840]; aflatoxin B1 [PMID 22100608, 27153756, 33354967]; all-trans-retinoic acid [PMID 21934132]; benzo[a]pyrene [PMID 22228805, 27901495, 32234424]; benzo[a]pyrene diol epoxide I [PMID 19150397]; bis(2-ethylhexyl) phthalate [PMID 31163220]; bisphenol A [PMID 29275510, 31601247]; butanal [PMID 26079696]; calcitriol [PMID 16002434]; camptothecin [PMID 30720231]; cisplatin [PMID 27392435, 27594783]; cyclosporin A [PMID 20106945, 25562108, 27989131]; dorsomorphin [PMID 27188386]; doxorubicin [PMID 29803840].
STAMBPL1 is affected by endosulfan [PMID 26615145]; entinostat [PMID 27188386]; ethyl methanesulfonate [PMID 23649840]; formaldehyde [PMID 23649840]; ivermectin [PMID 32959892]; lipopolysaccharide [PMID 35811015]; melphalan [PMID 22363485]; methyl methanesulfonate [PMID 23649840]; nickel atom [PMID 25583101]; nickel sulfate [PMID 22714537]; paracetamol [PMID 17562736, 21420995, 25458485, 33387578]; potassium chromate [PMID 22079256]; progesterone [PMID 20660070]; silicon dioxide [PMID 23806026, 25895662]; sotorasib [PMID 36139627]; sulforaphane [PMID 31838189]; thapsigargin [PMID 22378314]; trametinib [PMID 36139627]; tunicamycin [PMID 22378314]; urethane [PMID 28818685]; valproic acid [PMID 17292431, 23179753, 24935251, 25979313, 26272509, 27188386 and 1 more].
STAMBPL1 is in a complex with RORA.